MNXR143865: 3,4-dihydroxymandelonitrile glucosyltransferase

Reaction: UDP + H(+) + (R)-3,4-dihydroxymandelonitrile beta-D-glucoside = UDP-alpha-D-glucose + (R)-3,4-dihydroxymandelonitrile
Mass and charge balanced.
Compounds:
- UDP (MNXM1102128; chebi:58223), C9H11N2O12P2, charge -3, SMILES O=C1C=CN([C@@H]2O[C@H](COP(=O)([O-])OP(=O)([O-])[O-])[C@@H](O)[C@H]2O)C(=O)N1
- H(+) (MNXM1; mnx:PROTON), H, charge 1, SMILES [H+]
- (R)-3,4-dihydroxymandelonitrile beta-D-glucoside (MNXM97659; metacycM:CPD-14593), C14H17NO8, charge 0, SMILES N#C[C@H](O[C@@H]1O[C@H](CO)[C@@H](O)[C@H](O)[C@H]1O)C1=CC(O)=C(O)C=C1
- UDP-alpha-D-glucose (MNXM1364019; chebi:58885), C15H22N2O17P2, charge -2, SMILES O=C1C=CN([C@@H]2O[C@H](COP(=O)([O-])OP(=O)([O-])O[C@H]3O[C@H](CO)[C@@H](O)[C@H](O)[C@H]3O)[C@@H](O)[C@H]2O)C(=O)N1
- (R)-3,4-dihydroxymandelonitrile (MNXM36057; metacycM:CPD-14592), C8H7NO3, charge 0, SMILES N#C[C@H](O)C1=CC=C(O)C(O)=C1
EC numbers: 2.4.1.178 (hydroxymandelonitrile glucosyltransferase)

The same reaction in each source database:
- MetaCyc RXN-13598 (3,4-dihydroxymandelonitrile glucosyltransferase): UDP-alpha-D-glucose + (R)-3,4-dihydroxymandelonitrile => (R)-3,4-dihydroxymandelonitrile beta-D-glucoside + UDP + H+
- ModelSEED rxn46784 (3,4-dihydroxymandelonitrile glucosyltransferase): UDP-glucose + (R)-3,4-dihydroxymandelonitrile = UDP + 3,4-dihydroxymandelonitrile beta-D-glucoside
